GRX7 (SGD:S000000218)
GO-CAM causal activity model. Organism: Saccharomyces cerevisiae S288C.

Annotated activities:
- GRX7 has glutathione-disulfide reductase (NADPH) activity [PMID 18400945]
- GRX7 acts in cellular response to oxidative stress [PMID 18400945]
Other statements:
- GRX7 (located in Golgi apparatus) [PMID 18503006]
- GRX7 (located in Golgi lumen) [PMID 18400945]
- GRX7 (located in cis-Golgi network) [PMID 18400945]
- GRX7 (located in fungal-type vacuole) [PMID 14562095]
- GRX7 (located in membrane) [PMID 18503006]